PAQR4, progestin and adipoQ receptor family member IV (Homo sapiens)

Lipid-related gene in the LIPID MAPS Proteome Database (LMP004122). Gene ID 124222. UniProt Q8N4S7, I3L1A2.

Synonyms: -
Map Location: 16p13.3
Similarity: Belongs to the ADIPOR family.
Subcellular Location: Membrane ; Multi-pass membrane protein .
Tissue Specificity: Relatively widely expressed in a range of tissues.
GO function: receptor activity (IBA)
GO component: integral component of membrane (IEA)
Domains: AdipoR/Haemolysin-III-related